A pathway curated in 6 organisms.

Members:
- Glucan 1,4-alpha-maltotetraohydrolase (EC 3.2.1.60), 2 proteins: Hydrolysis of (1->4)-alpha-D-glucosidic linkages in amylaceous polysaccharides, to remove successive maltotetraose residues from the non-reducing chain ends.
- Glucan 1,4-alpha-maltohexaosidase (EC 3.2.1.98), 1 protein: Hydrolysis of (1->4)-alpha-D-glucosidic linkages in amylaceous polysaccharides, to remove successive maltohexaose residues from the non-reducing chain ends.
- Isoamylase 3, chloroplastic (EC 3.2.1.68), 1 protein: Hydrolysis of (1->6)-alpha-D-glucosidic branch linkages in glycogen, amylopectin and their beta-limit dextrins.
- Pullulanase 1, chloroplastic (EC 3.2.1.142), 1 protein: Hydrolysis of (1->6)-alpha-D-glucosidic linkages in alpha- and beta-limit dextrins of amylopectin and glycogen, and in amylopectin and pullulan.
- Alpha-amylase MalA (EC 3.2.1.1), 1 protein: Endohydrolysis of (1->4)-alpha-D-glucosidic linkages in polysaccharides containing three or more (1->4)-alpha-linked D-glucose units.
- Neopullulanase SusA (EC 3.2.1.135), 1 protein: Hydrolysis of pullulan to panose (6-alpha-D-glucosylmaltose).
- Glucan 1,4-alpha-glucosidase SusB (EC 3.2.1.3), 1 protein: Hydrolysis of terminal (1->4)-linked alpha-D-glucose residues successively from non-reducing ends of the chains with release of beta-D-glucose.
- TonB-dependent receptor SusC, 1 protein
- Starch-binding protein SusD, 1 protein
- Outer membrane protein SusE, 1 protein
- Outer membrane protein SusF, 1 protein
- Alpha-amylase SusG (EC 3.2.1.1), 1 protein: Endohydrolysis of (1->4)-alpha-D-glucosidic linkages in polysaccharides containing three or more (1->4)-alpha-linked D-glucose units.

Pathway: starch degradation (glycan degradation).
